Organism: Mycobacterium tuberculosis (strain ATCC 25618 / H37Rv)

Member: Putative quercetin 2,3-dioxygenase Rv0181c, gene Rv0181c, UniProt P9WI85, EC 1.13.11.24
  quercetin + O2 = 2-(3,4-dihydroxybenzoyloxy)-4,6-dihydroxybenzoate + CO [RHEA:15381]
  Cofactors: a divalent metal cation
  Function: Putative quercetin 2,3-dioxygenase.

Pathway: quercetin degradation (flavonoid metabolism) in Mycobacterium tuberculosis (strain ATCC 25618 / H37Rv).
